A compound

Properties
* Formula: C18H40NO5P
* Exact mass: 381.2644
* Mol weight: 381.49

Reactions
* this compound <=> Ethanolamine phosphate + Hexadecanal (R02464, EC 4.1.2.27)
* ATP + Sphinganine <=> ADP + this compound (R02976, EC 2.7.1.91)
* this compound + H2O <=> Sphinganine + Orthophosphate (R06520, EC 3.1.3.4, 3.1.3.-)

Pathways
* Sphingolipid metabolism (map00600)
* Metabolic pathways (map01100)
* Neuroactive ligand-receptor interaction (map04080)

Classification
* Lipids > SP  Sphingolipids > SP01 Sphingoid bases > SP0105 Sphingoid base 1-phosphates

Name of this compound: Sphinganine 1-phosphate
KEGG compound C01120
Also called: Dihydrosphingosine 1-phosphate

Cross-references
* CAS: 19794-97-9
* PubChem: 4351
* ChEBI: 16893
* LIPIDMAPS: LMSP01050002
* J-GLOBAL: J773.227I
